Curated chemical-gene interactions, Comparative Toxicogenomics Database
Organism: Tenebrio molitor

The compound results in increased expression of mRNA:
- CDA9, CTSLL, YIP7 (PMID 22558093)

The compound results in decreased expression of mRNA:
- PHO (PMID 22558093)

Compound: insecticidal crystal protein, Bacillus Thuringiensis (MeSH C030956)
